IMP biosynthesis via de novo pathway in Geobacillus kaustophilus (strain HTA426)

Class: Purine metabolism

Sub-pathway: 5-amino-1-(5-phospho-D-ribosyl)imidazole from N(2)-formyl-N(1)-(5-phospho-D-ribosyl)glycinamide
Step 1 of 2: Phosphoribosylformylglycinamidine synthase subunit PurL, gene purL (GK0263), UniProt Q5L3D2, EC 6.3.5.3
  N(2)-formyl-N(1)-(5-phospho-beta-D-ribosyl)glycinamide + L-glutamine + ATP + H2O = 2-formamido-N(1)-(5-O-phospho-beta-D-ribosyl)acetamidine + L-glutamate + ADP + phosphate + H(+) [RHEA:17129]
  Location: Cytoplasm
  Function: Part of the phosphoribosylformylglycinamidine synthase complex involved in the purines biosynthetic pathway. Catalyzes the ATP-dependent conversion of formylglycinamide ribonucleotide (FGAR) and glutamine to yield formylglycinamidine ribonucleotide (FGAM) and glutamate. The FGAM synthase complex is composed of three subunits. PurQ produces an ammonia molecule by converting glutamine to glutamate. PurL transfers the ammonia molecule to FGAR to form FGAM in an ATP-dependent manner. PurS interacts with PurQ and PurL and is thought to assist in the transfer of the ammonia molecule from PurQ to PurL.
  Evidence for the pathway: by sequence model
Step 1 of 2: Phosphoribosylformylglycinamidine synthase subunit PurQ, gene purQ (GK0262), UniProt Q5L3D3, EC 6.3.5.3, 3.5.1.2
  N(2)-formyl-N(1)-(5-phospho-beta-D-ribosyl)glycinamide + L-glutamine + ATP + H2O = 2-formamido-N(1)-(5-O-phospho-beta-D-ribosyl)acetamidine + L-glutamate + ADP + phosphate + H(+) [RHEA:17129]
  L-glutamine + H2O = L-glutamate + NH4(+) [RHEA:15889]
  Location: Cytoplasm
  Function: Part of the phosphoribosylformylglycinamidine synthase complex involved in the purines biosynthetic pathway. Catalyzes the ATP-dependent conversion of formylglycinamide ribonucleotide (FGAR) and glutamine to yield formylglycinamidine ribonucleotide (FGAM) and glutamate. The FGAM synthase complex is composed of three subunits. PurQ produces an ammonia molecule by converting glutamine to glutamate. PurL transfers the ammonia molecule to FGAR to form FGAM in an ATP-dependent manner. PurS interacts with PurQ and PurL and is thought to assist in the transfer of the ammonia molecule from PurQ to PurL.
  Evidence for the pathway: by sequence model
Step 2 of 2: Phosphoribosylformylglycinamidine cyclo-ligase, gene purM (GK0265), UniProt Q5L3D0, EC 6.3.3.1
  2-formamido-N(1)-(5-O-phospho-beta-D-ribosyl)acetamidine + ATP = 5-amino-1-(5-phospho-beta-D-ribosyl)imidazole + ADP + phosphate + H(+) [RHEA:23032]
  Location: Cytoplasm
  Evidence for the pathway: by sequence model
